Pathway figure: Role of cathepsin S (CatS) in the immune-suppressive milieu of the tumor microenvironment (TME)
Paper: Novel Opportunities for Cathepsin S Inhibitors in Cancer Immunotherapy by Nanocarrier-Mediated Delivery. Natalie Fuchs, et al. Cells. 2020 Sep;9(9):2021. PMC7565055, Figure 1
Automatic matches of the figure's words to Homo sapiens gene names (unchecked): PIMREG, SMN1, CD47, CD8A, CD8B, CD4

Caption: Role of cathepsin S (CatS) in the immune-suppressive milieu of the tumor microenvironment (TME). (a) CatS is overexpressed in many tumors and favors the MHC-II pathway, leading to an increase of CD4+ T cells instead of cytotoxic CD8+ T cells. (b) The inhibition of CatS can enhance the anti-tumor immune response by promoting cytotoxic CD8+ T cells instead of CD4+ T cells [,].
